Reaction: 36 hexadecanoate (MNXM108) + 2 tetradecanoate (MNXM314) + 50 octadecenoate (MNXM65309) + 5 tetradecenoic acid (MNXM83847) + 7 hexadecenoate (MNXM900) + 100 acyl-glycerophosphoglycerol (MNXM90938) = 100 Phosphatidylglycerol (Ecoli) (MNXM90562) + 100 H2O (WATER)
Not balanced or not checked.

The same reaction in each source database:
- ModelSEED: H2O + Phospatidylglycerol (Ecoli) = H+ + 0.36 Palmitate + 0.02 Myristic acid + 0.07 hexadecenoate + 0.5 octadecenoate + 0.05 tetradecenoate + acyl-glycerophosphoglycerol

Names: Phospholipase A (phosphatidylglycerol); PLIPA1

Source identifiers: ModelSEED rxn10080
MetaNetX MNXR144680
